KDM7A: pathway-derived functional interactions
Reactome functional interaction network. Organism: Homo sapiens.

- KDM7A is acted on by [expression control] CCNT2, EGR1, EP300, MAX.